Pathway figure: Impact of Dietary Sphingolipids on Intestinal Microbiota and Gastrointestinal Immune Homeostasis
Paper: The Impact of Dietary Sphingolipids on Intestinal Microbiota and Gastrointestinal Immune Homeostasis. Johanna Rohrhofer, et al. Front Immunol. 2021;12:635704. PMC8160510, F2

Caption: SL metabolism of dietary and intracellular SLs. A luminal breakdown to sphingoid backbones is required for intestinal absorption of exogenous SLs. Additionally, dietary palmitic acid consumption is suggested to modulate endogenous SL production (, ). The endogenous SL metabolism is highly complex. Cers are the branch point of SL homeostasis. They are synthesized via SM/cerebroside hydrolysis, de novo synthesis (palmitoyl-CoA + serine) and via the salvage pathway (e.g. Cer to S1P/C1P and vice versa). Subsequently, many SL metabolites can be generated from the Cer building blocks.
